Possible Homo sapiens genes, matched automatically to the figure's text: SOCS3, FST, FOS, TGFB1, ACVR1B, KLF2, TGFBR2, CCND2, FOXO1, MAPK1, SMAD2

Caption: Intervertebral disc degeneration-related integrated ceRNA regulatory network. The rhombus represents the disease-related pathway, the square represents the circRNAs, the triangle represents the miRNAs, the circle represents the mRNAs and the colour change from blue to red represents the change in |Log2FC| from low to high
Paper: Construction of a circular RNA-based competing endogenous RNA network to screen biomarkers related to intervertebral disc degeneration. Bin Yu, et al. BMC Musculoskelet Disord. 2022;23:675. PMC9284696, F4
Pathway figure: Construction of a circular RNA-based competing endogenous RNA network to screen biomarkers related to intervertebral disc degeneration
